The Artificial Water Channel (AWC) Family (TC 1.D.291)
======================================================

Transporter Classification Database family. Class 1: Channels/Pores; subclass 1.D: Non-Ribosomally Synthesized Channels.

The Artificial Water Channel (AWC) Family Aquaporins (AQPs) selectively transport water across cell membranes. Heterogeneous H-bonding of water with the inner wall of AQP pores is imporant for optimal stabilization of water clusters within channels, leading to selective water transport against ions. Simpler artificial water channels (AWCs) have been developed. Several H-bonding motifs (i.e., imidazole, polyhydroxy, etc.) have been reported as distinct and efficient for water-cluster stabilization within AWCs. Huang et al. 2024 combined two pyridine-2,6 dicarboxamide and imidazole to conceive multivalent U-shaped AWCs able to stabilize, like in AQP water clusters via different H-bonding groups. The crystal structures reveal that stable water superstructures are formed in the solid state, one with hydrophilic pores of ∼9 Å diameter, accommodating water clusters, and one with sterically hindered hydrophobic channels of ∼3 Å diameter, stabilizing water wires. As a result, a single-channel permeability of 1.2 × 107 H2O/s/channel has been achieved by the U-channels, which is only 1 order of magnitude lower than that of AQPs. U-channels perform proton transport and completely reject anions and potentially can be applied in desalination membranes. Molecular simulation confirmed that U-channels can generate stable supramolecular porous sponges when they are decorated with hydrophobic alkyl chains featuring multivalent water H-bonding units that serve as water-cluster relays within the channel. This is a rare biomimetic example of the importance of water-cluster stabilization via multivalent H-bonding and toward selective transport through water channels.